Peptidoglycan biosynthesis in Lawsonia intracellularis (strain PHE/MN1-00)

Class: Cell wall biogenesis

Member: D-alanine--D-alanine ligase, gene ddl (LI0682), UniProt Q1MQJ1, EC 6.3.2.4
  2 D-alanine + ATP = D-alanyl-D-alanine + ADP + phosphate + H(+) [RHEA:11224]
  Cofactors: Mg(2+), Mn(2+)
  Location: Cytoplasm
  Function: Cell wall formation.
  Evidence for the pathway: by sequence model
Member: Phospho-N-acetylmuramoyl-pentapeptide-transferase, gene mraY (LI1101), UniProt Q1MPC2, EC 2.7.8.13
  UDP-N-acetyl-alpha-D-muramoyl-L-alanyl-gamma-D-glutamyl-meso-2,6-diaminopimeloyl-D-alanyl-D-alanine + di-trans,octa-cis-undecaprenyl phosphate = di-trans,octa-cis-undecaprenyl diphospho-N-acetyl-alpha-D-muramoyl-L-alanyl-D-glutamyl-meso-2,6-diaminopimeloyl-D-alanyl-D-alanine + UMP [RHEA:28386]
  Cofactors: Mg(2+)
  Location: Cell membrane; Multi-pass membrane protein
  Evidence for the pathway: by sequence model
Member: UDP-N-acetylglucosamine 1-carboxyvinyltransferase, gene murA (LI0838), UniProt Q1MQ35, EC 2.5.1.7
  phosphoenolpyruvate + UDP-N-acetyl-alpha-D-glucosamine = UDP-N-acetyl-3-O-(1-carboxyvinyl)-alpha-D-glucosamine + phosphate [RHEA:18681]
  Location: Cytoplasm
  Function: Cell wall formation. Adds enolpyruvyl to UDP-N-acetylglucosamine.
  Evidence for the pathway: by sequence model
Member: UDP-N-acetylmuramate--L-alanine ligase, gene murC (LI1105), UniProt Q1MPB8, EC 6.3.2.8
  UDP-N-acetyl-alpha-D-muramate + L-alanine + ATP = UDP-N-acetyl-alpha-D-muramoyl-L-alanine + ADP + phosphate + H(+) [RHEA:23372]
  Location: Cytoplasm
  Function: Cell wall formation.
  Evidence for the pathway: by sequence model
Member: UDP-N-acetylmuramoylalanine--D-glutamate ligase, gene murD (LI1102), UniProt Q1MPC1, EC 6.3.2.9
  UDP-N-acetyl-alpha-D-muramoyl-L-alanine + D-glutamate + ATP = UDP-N-acetyl-alpha-D-muramoyl-L-alanyl-D-glutamate + ADP + phosphate + H(+) [RHEA:16429]
  Location: Cytoplasm
  Function: Cell wall formation. Catalyzes the addition of glutamate to the nucleotide precursor UDP-N-acetylmuramoyl-L-alanine (UMA).
  Evidence for the pathway: by sequence model
Member: UDP-N-acetylmuramoyl-L-alanyl-D-glutamate--2,6-diaminopimelate ligase, gene murE (LI1099), UniProt Q1MPC4, EC 6.3.2.13
  UDP-N-acetyl-alpha-D-muramoyl-L-alanyl-D-glutamate + meso-2,6-diaminopimelate + ATP = UDP-N-acetyl-alpha-D-muramoyl-L-alanyl-gamma-D-glutamyl-meso-2,6-diaminopimelate + ADP + phosphate + H(+) [RHEA:23676]
  Cofactors: Mg(2+)
  Location: Cytoplasm
  Evidence for the pathway: by sequence model
Member: UDP-N-acetylglucosamine--N-acetylmuramyl-(pentapeptide) pyrophosphoryl-undecaprenol N-acetylglucosamine transferase, gene murG (LI1104), UniProt Q1MPB9, EC 2.4.1.227
  di-trans,octa-cis-undecaprenyl diphospho-N-acetyl-alpha-D-muramoyl-L-alanyl-D-glutamyl-meso-2,6-diaminopimeloyl-D-alanyl-D-alanine + UDP-N-acetyl-alpha-D-glucosamine = di-trans,octa-cis-undecaprenyl diphospho-[N-acetyl-alpha-D-glucosaminyl-(1->4)]-N-acetyl-alpha-D-muramoyl-L-alanyl-D-glutamyl-meso-2,6-diaminopimeloyl-D-alanyl-D-alanine + UDP + H(+) [RHEA:31227]
  Location: Cell membrane; Peripheral membrane protein; Cytoplasmic side
  Evidence for the pathway: by sequence model
